MNXR199286: reaction in the MetaNetX namespace

Reaction: akuammicine + H(+) + formate = 17-dehydropreakuammicine + H2O
Mass and charge balanced.

The same reaction in each source database:
- KEGG R13331: 17-Dehydropreakuammicine + H2O <=> Akuammicine + Formate
